# RPS6KA4
Organism: Homo sapiens
Modification: phosphorylation
Protein name: Ribosomal protein S6 kinase alpha-4

Substrates and sites (the sources may list a subunit or partner of the modifying enzyme):
- ATF1: Ser63 [HPRD, KEA, NCI-PID, PhosphoSite, SIGNOR, phosphoELM; PMID 20068231, 8663317, 11018520, 11335727, 11909979, 12414794, 8384217, 9016641, 9687510]
- ATXN1: Ser775 [PhosphoSite]
- BAD: Ser75 [HPRD, PhosphoSite, phosphoELM]; Ser99 [HPRD, PhosphoSite, phosphoELM]
- CDKN1B: Thr198 [HPRD, PhosphoSite, phosphoELM]
- CREB1: Ser133 [HPRD, KEA, PhosphoSite, phosphoELM; PMID 11018520, 11160957, 11175347, 11698596, 11909979, 11969286, 12235136, 12356771, 15733869, 7958915, 8688081, 8887554, 9528766, 9687510, 9829964]
- DAPK1: Ser289 [PhosphoSite, phosphoELM]
- ESR1: Ser118 [HPRD, PhosphoSite, phosphoELM]; Ser167 [HPRD, PhosphoSite, phosphoELM]
- FLNA: Ser2152 [HPRD, PhosphoSite, phosphoELM]
- FOS: Ser362 [HPRD, PhosphoSite, SIGNOR, phosphoELM; PMID 22187936, 8248197]; Ser374 [SIGNOR; PMID 16055710]
- GMFB: Thr27 [HPRD, PhosphoSite, phosphoELM]
- GSK3B: Ser9 [HPRD, PhosphoSite, phosphoELM]
- H3-4: Ser11 [SIGNOR; PMID 12773393]; Ser29 [SIGNOR; PMID 12773393]
- H3C3: Ser29 [PhosphoSite]
- HMGN1: Ser7 [HPRD, KEA, PhosphoSite, SIGNOR, phosphoELM; PMID 11438671, 12773393, 17924679, 20166139]
- NFATC4: Ser739 [PhosphoSite, phosphoELM]
- RELA: Ser276 [HPRD, PhosphoSite, REACH, SIGNOR, dbPTM, phosphoELM; PMID 17183360, 28194826, 29686669, 32053878, 12628924]
- RPS6: Ser235 [HPRD, PhosphoSite, phosphoELM]; Ser236 [HPRD, PhosphoSite, phosphoELM]
- RPS6KA1: Ser230 [HPRD, PhosphoSite, phosphoELM]
- RPS6KA4: Ser196 [HPRD, PhosphoSite, SIGNOR, phosphoELM; PMID 17429437, 19933278]; Thr681 [HPRD, KEA; PMID 17192257, 18691976, 18767875, 19664994]; Thr687 [HPRD, KEA, PhosphoSite, phosphoELM; PMID 17192257, 18691976, 18767875, 19664994]
- RPTOR: Ser719 [HPRD, PhosphoSite, phosphoELM]; Ser722 [HPRD, PhosphoSite, phosphoELM]
- SLC9A1: Ser703 [HPRD, PhosphoSite, phosphoELM]
- SRF: Ser103 [HPRD, PhosphoSite, phosphoELM]
- STK11: Ser428 [HPRD, PhosphoSite, phosphoELM]
- TSC2: Ser1798 [HPRD, PhosphoSite, phosphoELM]